MNXR168437: reaction in the MetaNetX namespace

Reaction: hexadecanoate (MNXM108) + 2-(9Z-octadecenoyl)-sn-glycero-3-phospho-L-serine (MNXM145724) + H(+) (MNXM1) = 1-hexadecanoyl-2-(9Z-octadecenoyl)-sn-glycero-3-phospho-L-serine (MNXM734082) + H2O (WATER)
Mass and charge balanced.

The same reaction in each source database:
- Rhea 43968: 1-hexadecanoyl-2-(9Z-octadecenoyl)-sn-glycero-3-phospho-L-serine + H2O = 2-(9Z-octadecenoyl)-sn-glycero-3-phospho-L-serine + hexadecanoate + H(+)
